MNXR193100: decanoyl-[acyl-carrier protein] acetylenase

Reaction: a dec-9-ynoyl-[acyl-carrier protein] + 4 an oxidized ferredoxin [iron-sulfur] cluster + 4 H2O = 4 a reduced ferredoxin [iron-sulfur] cluster + 4 H(+) + O-(S-decanoylpantetheine-4'-phosphoryl)-L-serine residue + 2 O2
Mass and charge balanced.
Compounds:
- a dec-9-ynoyl-[acyl-carrier protein] (MNXM1133936; metacycM:9-Decynoyl-ACPs), C24H39N3O9PS*2, charge -1, SMILES [*]N[C@@H](COP(=O)([O-])OCC(C)(C)[C@@H](O)C(=O)NCCC(=O)NCCSC(=O)CCCCCCCC#C)C([*])=O
- an oxidized ferredoxin [iron-sulfur] cluster (MNXM178; metacycM:Oxidized-ferredoxins), Fe2S2*8, charge 2, SMILES [*][*][Fe+3]1([*][*])[S-2][Fe+3]([*][*])([*][*])[S-2]1
- H2O (WATER; mnx:WATER), H2O, charge 0, SMILES [H]O[H]
- a reduced ferredoxin [iron-sulfur] cluster (MNXM169; metacycM:Reduced-ferredoxins), Fe2S2*8, charge 1, SMILES [*][*][Fe+2]1([*][*])[S-2][Fe+3]([*][*])([*][*])[S-2]1
- H(+) (MNXM1; mnx:PROTON), H, charge 1, SMILES [H+]
- O-(S-decanoylpantetheine-4'-phosphoryl)-L-serine residue (MNXM728617; chebi:78468), C24H43N3O9PS*2, charge -1, SMILES [*]N[C@@H](COP(=O)([O-])OCC(C)(C)[C@@H](O)C(=O)NCCC(=O)NCCSC(=O)CCCCCCCCC)C([*])=O
- O2 (MNXM735438; chebi:15379), O2, charge 0, SMILES O=O
EC numbers: 1.14.19.78 (decanoyl-[acyl-carrier protein] acetylenase)

The same reaction in each source database:
- MetaCyc RXN-21398: a decanoyl-[acp] + 4 a reduced ferredoxin [iron-sulfur] cluster + 2 dioxygen + 4 H+ => a dec-9-ynoyl-[acyl-carrier protein] + 4 an oxidized ferredoxin [iron-sulfur] cluster + 4 H2O
